ethylenediamine-N,N'-diacetate (cpd32341) in ModelSEED biochemistry

formula C6H11N2O4, charge -1, mass 176.172; SMILES O=C([O-])CNCC[NH2+]CC(=O)[O-]; InChIKey IFQUWYZCAGRUJN-UHFFFAOYSA-M

Synonyms: ({2-[(carboxylatomethyl)amino]ethyl}azaniumyl)acetate; ethylenediamine-N,N'-diacetic acid; ethylenediaminediacetate

MetaCyc CPD-18915; ChEBI 131922

Formed in:
- O2 + FMNH2 + ethylenediaminetriacetate => H2O + Glyoxalate + FMN + ethylenediamine-N,N'-diacetate (rxn41505)
- 2 O2 + EDTA + 2 FMNH2 => 2 H2O + 2 Glyoxalate + 2 FMN + H+ + ethylenediamine-N,N'-diacetate (rxn45580, EC 1.14.14.33)